EC 2.3.1.61: dihydrolipoyllysine-residue succinyltransferase (BRENDA) (part 1 of 2)
Synonyms: AceF, dihydrolipoamide succinyltransferase, dihydrolipoic transsuccinylase, dihydrolipolyl transsuccinylase, dihydrolipoyl succinyl transferase, dihydrolipoyl succinyltransferase, dihydrolipoyl transsuccinylase, DLST, E2 component of alpha-ketoglutarate dehydrogenase complex, lipoate succinyltransferase, lipoic transsuccinylase, lipoyl transsuccinylase, OGDC-E2, succinyl-CoA:dihydrolipoate S-succinyltransferase
KEGG pathways: Biosynthesis of secondary metabolites; Lysine degradation; Tryptophan metabolism
MetaCyc pathways: 2-amino-3-carboxymuconate semialdehyde degradation to glutaryl-CoA; 2-oxoglutarate decarboxylation to succinyl-CoA; L-lysine degradation II (L-pipecolate pathway); L-lysine degradation XI

Protein in Yarrowia lipolytica: YALI0_E16929g (Q6C5L8) [Guo 2016a]; studied in [Guo 2016b]
Substrates and products in Yarrowia lipolytica: succinyl-CoA + DL-dihydrolipoamide -> CoA + S-succinyldihydrolipoamide [Guo 2016b]
Metals and ions in Yarrowia lipolytica: Mg2+ (required) [Guo 2016a]
Activators (+) in Yarrowia lipolytica: ATP [Guo 2016a]
KM in Yarrowia lipolytica: Michaelis-Menten kinetics [Guo 2016a]; 0.024 mM for DL-dihydrolipoamide (mutant enzyme H419S, at pH 8.0 and 30°C) [Guo 2016b]; 0.025 mM for DL-dihydrolipoamide (mutant enzyme H419DEL, at pH 8.0 and 30°C) [Guo 2016b]; 0.026 mM for DL-dihydrolipoamide (mutant enzyme H419A, at pH 8.0 and 30°C) [Guo 2016b]; 0.026 mM for DL-dihydrolipoamide (mutant enzyme H419G, at pH 8.0 and 30°C) [Guo 2016b]; 0.0274 mM for DL-dihydrolipoamide (wild type enzyme, at pH 8.0 and 30°C) [Guo 2016b]; 0.03 mM for DL-dihydrolipoamide (mutant enzyme H419D, at pH 8.0 and 30°C) [Guo 2016b]; 0.043 mM for DL-dihydrolipoamide (mutant enzyme D423S, at pH 8.0 and 30°C) [Guo 2016b]; 0.052 mM for DL-dihydrolipoamide (mutant enzyme D423G, at pH 8.0 and 30°C) [Guo 2016b]; 0.062 mM for DL-dihydrolipoamide (mutant enzyme D423A, at pH 8.0 and 30°C) [Guo 2016b]; 0.062 mM for DL-dihydrolipoamide (mutant enzyme D423DEL, at pH 8.0 and 30°C) [Guo 2016b]; 0.09 mM for DL-dihydrolipoamide (mutant enzyme D423E, at pH 8.0 and 30°C) [Guo 2016b]
kcat in Yarrowia lipolytica: 3 s-1 for DL-dihydrolipoamide (mutant enzyme D423G, at pH 8.0 and 30°C) [Guo 2016b]; 3 s-1 for DL-dihydrolipoamide (mutant enzyme H419G, at pH 8.0 and 30°C) [Guo 2016b]; 6 s-1 for DL-dihydrolipoamide (mutant enzyme H419D, at pH 8.0 and 30°C) [Guo 2016b]; 7 s-1 for DL-dihydrolipoamide (mutant enzyme D423A, at pH 8.0 and 30°C) [Guo 2016b]; 7 s-1 for DL-dihydrolipoamide (mutant enzyme D423DEL, at pH 8.0 and 30°C) [Guo 2016b]; 7 s-1 for DL-dihydrolipoamide (mutant enzyme H419A, at pH 8.0 and 30°C) [Guo 2016b]; 11 s-1 for DL-dihydrolipoamide (mutant enzyme H419S, at pH 8.0 and 30°C) [Guo 2016b]; 18 s-1 for DL-dihydrolipoamide (mutant enzyme D423S, at pH 8.0 and 30°C) [Guo 2016b]; 165 s-1 for DL-dihydrolipoamide (mutant enzyme D423E, at pH 8.0 and 30°C) [Guo 2016b]; 186 s-1 for DL-dihydrolipoamide (wild type enzyme, at pH 8.0 and 30°C) [Guo 2016b]
kcat/KM in Yarrowia lipolytica: 7000 mM-1 s-1 for DL-dihydrolipoamide (wild type enzyme, at pH 8.0 and 30°C) [Guo 2016b]
Function in Yarrowia lipolytica: malfunction (individual overexpression of dihydrolipoamide succinyltransferase, which serves as the inner core of KGDH, decreases overall activity of the enzyme complex, overexpression of mutated DLST not only impairs balanced assembly of KGDH, but also disrupts the catalytic integrity of the enzyme complex) [Guo 2016a]; the catalytic reaction of the enzyme depend on active site residues His419 and Asp423 [Guo 2016a]
Localisation in Yarrowia lipolytica: mitochondrion [Guo 2016a]
Variants in Yarrowia lipolytica: D423A (site-directed mutagenesis, the corresponding Km value of the D423A variant is 233% of the wild-type enzyme Km, while the kcat value of the variant is 4% compared to the wild-type enzyme) [Guo 2016a]; D423E (site-directed mutagenesis, the corresponding activity of the D423E variant is 30% of the wild-type activity) [Guo 2016a]; D423G (site-directed mutagenesis, the corresponding Km value of the D423S variant is 200% of the wild-type enzyme Km) [Guo 2016a]; D423S (site-directed mutagenesis, the corresponding Km value of the D423S variant is 161% of the wild-type enzyme Km, while the kcat value of the variant is 9% compared to the wild-type enzyme) [Guo 2016a]; H419del (site-directed mutagenesis, the mutant is almost inactive) [Guo 2016a]; H419S (site-directed mutagenesis, the mutant shows a the kcat value of 6% compared to the wild-type) [Guo 2016a]; D423A (the mutant shows reduced activity compared to the wild type enzyme) [Guo 2016b]; D423DEL (the mutant shows reduced activity compared to the wild type enzyme) [Guo 2016b]; D423E (the mutant shows reduced activity compared to the wild type enzyme) [Guo 2016b]; D423G (the mutant shows reduced activity compared to the wild type enzyme) [Guo 2016b]; D423S (the mutant shows reduced activity compared to the wild type enzyme) [Guo 2016b]; H419A (the mutant shows reduced activity compared to the wild type enzyme) [Guo 2016b]; H419D (the mutant shows reduced activity compared to the wild type enzyme) [Guo 2016b]; H419del (inactive) [Guo 2016b]; H419G (the mutant shows reduced activity compared to the wild type enzyme) [Guo 2016b]; H419S (the mutant shows reduced activity compared to the wild type enzyme) [Guo 2016b]
pH optimum in Yarrowia lipolytica: 7.2 (assay at) [Guo 2016a]
Temperature optimum in Yarrowia lipolytica: 30 °C (assay at) [Guo 2016a]
Cloning in Yarrowia lipolytica: subcloning in Escherichia coli strain JM109 [Guo 2016a]; expressed in Escherichia coli JM109 cells [Guo 2016b]
Purification in Yarrowia lipolytica: Ni-NTA agarose column chromatography [Guo 2016b]
Names used in Yarrowia lipolytica: dihydrolipoamide succinyltransferase [Guo 2016a, Guo 2016b]; DLST [Guo 2016a, Guo 2016b]; KGD2 [Guo 2016b]

Protein in Escherichia coli: studied in [Reed 1970, Pettit 1973, Derosier 1971, Angelides 1979, White 1980, Robien 1992, Koike 1998, Nguyen 1999, Koike 2000]; sucB (P0AFG6) [Knapp 2000, Zygmunt 2001, Andi 2019, Chakraborty 2018]
Natural substrates and products in Escherichia coli: succinyl-CoA + dihydrolipoamide -> CoA + S-succinyldihydrolipoamide [Reed 1970, Pettit 1973, Derosier 1971, Angelides 1979, White 1980, Robien 1992, Koike 1998, Nguyen 1999, Knapp 2000, Koike 2000, Zygmunt 2001]; succinyl-CoA + enzyme N6-(dihydrolipoyl)lysine -> CoA + enzyme N6-(S-succinyldihydrolipoyl)lysine [Andi 2019]; succinyl-CoA + enzyme N6-(dihydrolipoyl)lysine <=> CoA + enzyme N6-(S-succinyldihydrolipoyl)lysine [Chakraborty 2018]
Substrates and products in Escherichia coli: succinyl-CoA + enzyme N6-(dihydrolipoyl)lysine <=> CoA + enzyme N6-(S-succinyldihydrolipoyl)lysine [Chakraborty 2018]
Cofactors in Escherichia coli: Lipoyl-protein (transsuccinylase core consists of 24 similar polypeptide chains, 12 of these chains contain a covalently bound lipoyl moiety) [Pettit 1973]; Lipoyl-protein [Derosier 1971]; Lipoyl-protein (contains 1 lipoyl moiety per chain) [White 1980]
Variants in Escherichia coli: D374A the substitution decreases the catalytic efficiency of the 2-oxoglutarate dehydrogenase complex by to 2.1% compared to the wild type enzyme [Chakraborty 2018]; D374N the substitution decreases the catalytic efficiency of the 2-oxoglutarate dehydrogenase complex by to 9.7% compared to the wild type enzyme [Chakraborty 2018]; D379A the substitution decreases the catalytic efficiency of the 2-oxoglutarate dehydrogenase complex by to 9.5% compared to the wild type enzyme [Chakraborty 2018]; H375A the substitution decreases the catalytic efficiency of the 2-oxoglutarate dehydrogenase complex by 2fold compared to the wild type enzyme [Chakraborty 2018]; H375C the substitution decreases the catalytic efficiency of the 2-oxoglutarate dehydrogenase complex by to 1% compared to the wild type enzyme [Chakraborty 2018]; H375G the substitution decreases the catalytic efficiency of the 2-oxoglutarate dehydrogenase complex by 5fold compared to the wild type enzyme [Chakraborty 2018]; H375N the substitution decreases the catalytic efficiency of the 2-oxoglutarate dehydrogenase complex by to 0.5% compared to the wild type enzyme [Chakraborty 2018]; H375W the substitution decreases the catalytic efficiency of the 2-oxoglutarate dehydrogenase complex by 54fold compared to the wild type enzyme [Chakraborty 2018]; R376A the substitution decreases the catalytic efficiency of the 2-oxoglutarate dehydrogenase complex by to 56% compared to the wild type enzyme [Chakraborty 2018]; T323A the substitution decreases the catalytic efficiency of the 2-oxoglutarate dehydrogenase complex by to 45% compared to the wild type enzyme [Chakraborty 2018]; T323S the substitution decreases the catalytic efficiency of the 2-oxoglutarate dehydrogenase complex by to 43% compared to the wild type enzyme [Chakraborty 2018]
Subunits in Escherichia coli: polymer (consists of 8 morphological subunits arranged in a cube-like structure) [Reed 1970]; polymer (made up of 24 similar structurally identical polypeptide chains) [Pettit 1973, Derosier 1971, White 1980]; polymer (24 * 47000-51000, SDS-PAGE) [Pettit 1973]; polymer (24 * 39000-42000, sedimentation equilibrium analysis) [Pettit 1973]; polymer (24 * 40000) [Angelides 1979]; polymer (multienzyme complex contains 24 copies of the E20 subunit as an octahedral core that forms a truncated cube) [Robien 1992]; trimer (3 * 37000, E2o is normally a 24-mer, found as a trimer, when E2o is expressed with a C-terminal [His]6 tag, SDS-PAGE) [Knapp 2000]; polymer [Koike 2000]; x * 44000, SDS-PAGE [Andi 2019]; x * 11420, lipoyl domain, calculated from amino acid sequence [Chakraborty 2018]; x * 11421, lipoyl domain, mass spectrometry [Chakraborty 2018]
Molecular weight in Escherichia coli: 1000000 Da [Reed 1970, Koike 2000]; 1000000 Da (sucrose density gradient centrifugation, sedimentation equilibrium) [Pettit 1973]; 40000 Da (24 * 40000) [Angelides 1979]; 37000 Da (3 * 37000, E2o is normally a 24-mer, found as a trimer, when E2o is expressed with a C-terminal [His]6 tag, SDS-PAGE) [Knapp 2000]
Crystal structure in Escherichia coli: catalytic domain, hanging drop vapor diffusion method, using 1 M sodium acetate, 50 mM cadmium sulfate, 50 mM HEPES pH 7.5 [Andi 2019]
Cloning in Escherichia coli: expressed in Escherichia coli BL21 (DE3) pLysS cells [Andi 2019]; expressed in Escherichia coli BL21(DE3) cells Escherichia coli [Chakraborty 2018]
Purification in Escherichia coli: Ni-NTA resin column chromatography [Andi 2019]; Ni-Sepharose 6 column chromatography and Sephacryl S-300 gel filtration [Chakraborty 2018]
Names used in Escherichia coli: dihydrolipoamide succinyltransferase [Andi 2019]; DSCD (catalytic enzyme domain) [Andi 2019]; dihydrolipoamide acyltransacetylase [Chakraborty 2018]; E2o component of the 2-oxoglutarate dehydrogenase complex [Chakraborty 2018]

Protein in Sus scrofa: studied in [Reed 1970, Tanaka 1974, Koike 1998, Koike 2000]
Natural substrates and products in Sus scrofa: succinyl-CoA + dihydrolipoamide -> CoA + S-succinyldihydrolipoamide [Reed 1970, Koike 1998, Koike 2000]; succinyl-CoA + dihydrolipoamide -> CoA + S-succinyldihydrolipoamide (plays both a catalytic and a structural role in the 2-oxoglutarate dehydrogenase complex) [Tanaka 1974]
Substrates and products in Sus scrofa: succinyl-CoA + dihydrolipoamide -> CoA + S-succinyldihydrolipoamide [Tanaka 1974]; succinyl-CoA + dihydrolipoic acid -> CoA + succinyldihydrolipoate [Tanaka 1974]; succinyl-CoA + dihydrolipoyllysine -> CoA + succinyldihydrolipoyllysine [Tanaka 1974]
Cofactors in Sus scrofa: Lipoyl-protein (enzyme contains 8 mol of protein-bound lipoic acid per mol of enzyme) [Tanaka 1974]
KM in Sus scrofa: 0.1 mM for succinyl-CoA [Koike 2000]; 4.2 mM for dihydrolipoamide [Koike 2000]
Localisation in Sus scrofa: mitochondrion [Koike 1998]
Source tissue in Sus scrofa: heart [Reed 1970, Tanaka 1974, Koike 1998, Koike 2000]; muscle [Tanaka 1974]; brain [Koike 2000]
Subunits in Sus scrofa: polymer (24 * 48000, SDS-PAGE) [Tanaka 1974, Koike 2000]; polymer (24 * 41000, sedimentation equilibrium) [Tanaka 1974]
Molecular weight in Sus scrofa: 1000000 Da [Reed 1970]; 41000 Da (24 * 41000, sedimentation equilibrium) [Tanaka 1974]; 48000 Da (24 * 48000, SDS-PAGE) [Tanaka 1974, Koike 2000]; 958000 Da (analytical ultracentrifugation) [Tanaka 1974]; 992000-1027000 Da (different preparations of the enzyme, analytical ultracentrifugation) [Tanaka 1974]; 1000000 Da (sedimentation equlibrium) [Tanaka 1974]; 41530 Da (amino acid sequence) [Koike 2000]; 1000000 Da (gel filtration, FPLC) [Koike 2000]
pH optimum in Sus scrofa: 7.2 [Tanaka 1974]
Temperature optimum in Sus scrofa: 30 °C (at pH 7.2) [Tanaka 1974]
Thermal stability in Sus scrofa: 70 °C (loss of activity is slow up to 70°C, but rapid beyond 75°C) [Tanaka 1974]
Stability in Sus scrofa: lyophilized enzyme loses more than 50% of its original activity [Tanaka 1974]; stable to frequent freezing and thawing [Tanaka 1974]
Storage in Sus scrofa: -18°C, 0.05 M potassium phosphate buffer, pH 7.0, containing 0.05 mM EDTA, stable for over 6 months without significant loss of activity, despite frequent freezing and thawing [Tanaka 1974]
Cloning in Sus scrofa: cDNA identification [Koike 1998]; cDNA encoding porcine E20 cloned, with expression vector pET-11d overexpressed in Escherichia coli [Koike 2000]
Purification in Sus scrofa: recombinant enzyme [Koike 2000]
Renaturation in Sus scrofa: 10% recovery of enzyme activity after renaturation of SDS denatured enzyme (3%) [Tanaka 1974]
Names used in Sus scrofa: OGDC-E2 [Koike 1998]

Protein in Xanthomonas oryzae pv. oryzae: studied in [Chen 2019]
Natural substrates and products in Xanthomonas oryzae pv. oryzae: succinyl-CoA + enzyme N6-(dihydrolipoyl)lysine -> CoA + enzyme N6-(S-succinyldihydrolipoyl)lysine [Chen 2019]
Inhibitors (-) in Xanthomonas oryzae pv. oryzae: 2-(2,4-dichloro-3-[[(prop-2-yn-1-yl)oxy]methyl]phenyl)-5-(ethanesulfonyl)-1,3,4-oxadiazole [Chen 2019]; 2-(2,4-dichloro-3-[[(prop-2-yn-1-yl)oxy]methyl]phenyl)-5-(methanesulfonyl)-1,3,4-oxadiazole [Chen 2019]; 2-(4-fluoro-3-[[(prop-2-yn-1-yl)oxy]methyl]phenyl)-5-(methanesulfonyl)-1,3,4-oxadiazole [Chen 2019]; 2-(4-fluorophenyl)-5-(methanesulfonyl)-1,3,4-oxadiazole [Chen 2019]; 2-(ethanesulfonyl)-5-(4-fluoro-3-[[(prop-2-yn-1-yl)oxy]methyl]phenyl)-1,3,4-oxadiazole [Chen 2019]; 2-(ethanesulfonyl)-5-(4-[[(prop-2-yn-1-yl)oxy]methyl]phenyl)-1,3,4-oxadiazole [Chen 2019]; 2-(methanesulfonyl)-5-(4-[[(prop-2-yn-1-yl)oxy]methyl]phenyl)-1,3,4-oxadiazole [Chen 2019]; 2-(methylsulfonyl)-5-(4-fluoro-3-((prop-2-yn-1-yloxy)methyl)-phenyl)-1,3,4-oxadiazole [Chen 2019]; no activity with 5-(4-fluoro-3-((prop-2-yn-1-yloxy)methyl)phenyl)-1,3,4-oxadiazol-2-ol [Chen 2019]
IC50 in Xanthomonas oryzae pv. oryzae: 0.00351 mM for 2-(4-fluorophenyl)-5-(methanesulfonyl)-1,3,4-oxadiazole (at pH 7.2 and 28°) [Chen 2019]; 0.00358 mM for 2-(4-fluoro-3-[[(prop-2-yn-1-yl)oxy]methyl]phenyl)-5-(methanesulfonyl)-1,3,4-oxadiazole (at pH 7.2 and 28°) [Chen 2019]; 0.00358 mM for 2-(methylsulfonyl)-5-(4-fluoro-3-((prop-2-yn-1-yloxy)methyl)-phenyl)-1,3,4-oxadiazole (at pH 7.2 and 28°C) [Chen 2019]; 0.00399 mM for 2-(2,4-dichloro-3-[[(prop-2-yn-1-yl)oxy]methyl]phenyl)-5-(methanesulfonyl)-1,3,4-oxadiazole (at pH 7.2 and 28°) [Chen 2019]; 0.00551 mM for 2-(methanesulfonyl)-5-(4-[[(prop-2-yn-1-yl)oxy]methyl]phenyl)-1,3,4-oxadiazole (at pH 7.2 and 28°) [Chen 2019]; 0.0068 mM for 2-(2,4-dichloro-3-[[(prop-2-yn-1-yl)oxy]methyl]phenyl)-5-(ethanesulfonyl)-1,3,4-oxadiazole (at pH 7.2 and 28°) [Chen 2019]; 0.00706 mM for 2-(ethanesulfonyl)-5-(4-fluoro-3-[[(prop-2-yn-1-yl)oxy]methyl]phenyl)-1,3,4-oxadiazole (at pH 7.2 and 28°) [Chen 2019]; 0.00795 mM for 2-(ethanesulfonyl)-5-(4-fluoro-3-[[(prop-2-yn-1-yl)oxy]methyl]phenyl)-1,3,4-oxadiazole (at pH 7.2 and 28°) [Chen 2019]; 0.00859 mM for 2-(4-fluorophenyl)-5-(methanesulfonyl)-1,3,4-oxadiazole (at pH 7.2 and 28°) [Chen 2019]; 0.01263 mM for 2-(ethanesulfonyl)-5-(4-[[(prop-2-yn-1-yl)oxy]methyl]phenyl)-1,3,4-oxadiazole (at pH 7.2 and 28°) [Chen 2019]; 0.01394 mM for 2-(ethanesulfonyl)-5-(4-[[(prop-2-yn-1-yl)oxy]methyl]phenyl)-1,3,4-oxadiazole (at pH 7.2 and 28°) [Chen 2019]; 0.0156 mM for 2-(methanesulfonyl)-5-(4-[[(prop-2-yn-1-yl)oxy]methyl]phenyl)-1,3,4-oxadiazole (at pH 7.2 and 28°) [Chen 2019]; 0.01753 mM for 2-(4-fluoro-3-[[(prop-2-yn-1-yl)oxy]methyl]phenyl)-5-(methanesulfonyl)-1,3,4-oxadiazole (at pH 7.2 and 28°) [Chen 2019]
Subunits in Xanthomonas oryzae pv. oryzae: x * 45000, SDS-PAGE [Chen 2019]; x * 42100, calculated from amino acid sequence [Chen 2019]
Cloning in Xanthomonas oryzae pv. oryzae: expressed in Escherichia coli BL21 cells [Chen 2019]
Purification in Xanthomonas oryzae pv. oryzae: HisTrap column chromatography [Chen 2019]
Names used in Xanthomonas oryzae pv. oryzae: dihydrolipoamide S-succinyltransferase [Chen 2019]; DLST [Chen 2019]; SucB [Chen 2019]

Protein in Homo sapiens: studied in [Nakano 1994, Matuda 1997, Koike 1998, Knapp 2000, Koike 2000, Kanamori 2003, MacDonald 2004, Ohta 2006]; male transgenic Tg19959 mice (model of amyloid deposition, 2 mutations in the human amyloid precursor protein) are crossed with dihydrolipoyl succinyltransferase deficient female mice (DLST+/-) [Dumont 2009]
Natural substrates and products in Homo sapiens: succinyl-CoA + dihydrolipoamide -> CoA + S-succinyldihydrolipoamide [Nakano 1994, Matuda 1997, Koike 1998, Knapp 2000, Koike 2000]; the DLST gene is bifunctionally involved in mitochondrial energy metabolism, the full-length DLST protein is involved in the Krebs cycle and the truncated version, MIRTD, contributes to the biogenesis of the respiratory chain. The genotype of the DLST gene is associated with Alztheimers disease without a change of amino acid residues in the DLST protein: through a decrease in the expression of the truncated gene product MIRTD and the function of MIRTD. It remains unclear how much MIRTD actually contributes to the pathogenesis of Alzheimers disease [Kanamori 2003]
Inhibitors (-) in Homo sapiens: coenzyme Q0 (formation of coenzyme Q0-dihydrolipoamide adducts in the E2 components of the alpha-ketoglutarate complex (i.e. dihydrolipoamide succinyltransferase) partially explains the cellular toxicity of coenzyme Q0) [MacDonald 2004]
Function in Homo sapiens: malfunction (reduced enzyme activity increases H2O2-induced reactive oxygen species production and cell death, in human Alzheimer disease brains the activity of the alpha-ketoglutarate dehydrogenase enzyme complex is reduced, enzyme deficient mice show increased plaque burden, Abeta oligomers, and nitrotyrosine levels, the occurrence of spatial learning and memory deficits in female Tg19959 mice is accelerated) [Dumont 2009]; physiological function (key subunit of the alpha-ketoglutarate dehydrogenase enzyme complex, involved in NADH production, participation in oxidative stress and reactive oxygen species (ROS) production) [Dumont 2009]
Localisation in Homo sapiens: mitochondrion [Nakano 1994, Matuda 1997, Koike 1998, MacDonald 2004, Dumont 2009]; plasma membrane [Matuda 1997]
Source tissue in Homo sapiens: blood (peripheral blood cells) [Nakano 1994]; fibroblast [Nakano 1994]; heart [Matuda 1997, Koike 1998, Koike 2000]; skeletal muscle [Matuda 1997]; liver [Koike 1998]; SH-SY5Y cell [Kanamori 2003]; pancreatic islet [MacDonald 2004]; brain (the DLST gene has two gene-products, one of which, gene product MIRTD, mediates the molecular assembly of the cytochrome c oxidase complex whose defect has been a candidate of the causes of Alzheimers disease. Since levels of MIRTD mRNA in the brains of Alzheimers disease patients are significantly low, a decrease in MIRTD could affect energy production) [Ohta 2006]
Subunits in Homo sapiens: x * 50000, SDS-PAGE [MacDonald 2004]
Molecular weight in Homo sapiens: 50000 Da (x * 50000, SDS-PAGE) [MacDonald 2004]
Cloning in Homo sapiens: isolation of the gene and pseudogene for the dihydrolipoamide succinyltransferase component of the human 2-oxoglutarate dehydrogenase complex from a human genomic DNA library, cloning vector lambda EMBL3 subcloned into plasmid vector pUC18, gene is located on chromosome 14 at q24.2-q24.3, pseudogene is located on chromosome at p31 [Nakano 1994]
Application in Homo sapiens: medicine (possible relationship between enzyme and familial Alzheimer's disease is discussed) [Nakano 1994]; medicine [Matuda 1997]; medicine (the DLST gene has two gene-products, one of which, gene product MIRTD, mediates the molecular assembly of the cytochrome c oxidase complex whose defect has been a candidate of the causes of Alzheimers disease. Since levels of MIRTD mRNA in the brains of Alzheimers disease patients are significantly low, a decrease in MIRTD could affect energy production) [Ohta 2006]
Names used in Homo sapiens: DLST [Kanamori 2003, Ohta 2006, Dumont 2009]; dihydrolipoamide succinyltransferase [MacDonald 2004, Ohta 2006]; E2 component of alpha-ketoglutarate dehydrogenase complex [MacDonald 2004]; dihydrolipoyl succinyltransferase [Dumont 2009]

Protein in Rattus norvegicus: Dlst (Q01205) [Hein 1996]; studied in [Matuda 1997, Koike 2000, MacDonald 2004]
Natural substrates and products in Rattus norvegicus: succinyl-CoA + dihydrolipoamide -> CoA + S-succinyldihydrolipoamide [Hein 1996, Matuda 1997, Koike 2000]
Inhibitors (-) in Rattus norvegicus: coenzyme Q0 (formation of coenzyme Q0-dihydrolipoamide adducts in the E2 components of the alpha-ketoglutarate complex (i.e. dihydrolipoamide succinyltransferase) partially explains the cellular toxicity of coenzyme Q0) [MacDonald 2004]
Localisation in Rattus norvegicus: mitochondrion [Hein 1996, Matuda 1997, MacDonald 2004]; plasma membrane [Matuda 1997]
Source tissue in Rattus norvegicus: heart [Matuda 1997, Koike 2000, MacDonald 2004]; skeletal muscle [Matuda 1997, MacDonald 2004]; adrenal gland [MacDonald 2004]; brain [MacDonald 2004]; kidney [MacDonald 2004]; liver [MacDonald 2004]; lung [MacDonald 2004]; pancreatic islet [MacDonald 2004]; spleen [MacDonald 2004]
Subunits in Rattus norvegicus: x * 50000, SDS-PAGE [MacDonald 2004]
Molecular weight in Rattus norvegicus: 50000 Da (x * 50000, SDS-PAGE) [MacDonald 2004]
Cloning in Rattus norvegicus: cDNA, sequence analysis [Matuda 1997]
Names used in Rattus norvegicus: dihydrolipoamide succinyltransferase [MacDonald 2004]; E2 component of alpha-ketoglutarate dehydrogenase complex [MacDonald 2004]

Protein in Mus musculus: wild-type and enzyme deficient mice (DLS+/-, C57BL/6, and 129SV/EV hybrid) [Yang 2009]; Dlst (Q9D2G2) [Heggermont 2017]
Natural substrates and products in Mus musculus: succinyl-CoA + enzyme N6-(dihydrolipoyl)lysine -> CoA + enzyme N6-(S-succinyldihydrolipoyl)lysine [Heggermont 2017]
Function in Mus musculus: malfunction (enzyme deficient mice show reduced mRNA and protein levels and decreased brain mitochondrial alpha-ketoglutarate dehydrogenase activity (by about 40%), increased vulnerability to mitochondrial toxins: MPTP treatment enhances the severity of lipid peroxidation in the substantial nigra, reduced striatal dopamine (59% depletion in wild-type, 73% in enzyme deficient mutants), dopaminergic neurons (25% reduction in wild-type, 42% in mutants) and tyrosine hydroxylase-positive neurons, striatal lesions induced by malonate (mimicking Huntington's disease, 2fold larger lesions, smaller striatum) or 3-nitropropionic acid (5fold larger lesions than in wild-type) are significantly larger in enzyme deficient mice than in the wild-type, and the 3-nitropropionic acid-induced mitochondrial enzyme inhibition (25% lower citrate synthase activity than in wild-type), protein and DNA oxidation is enhanced in the cortex of enzyme deficient mice compared to wild-type) [Yang 2009]; physiological function (subunit of the alpha-ketoglutarate dehydrogenase complex) [Yang 2009]; physiological function (enzyme overexpression in wild type mice protects against cardiac hypertrophy and dysfunction in vivo) [Heggermont 2017]
Expression in Mus musculus: down-regulated (enzyme protein levels significantly decrease in wild type mice after 4 weeks of angiotensin-II or 6 weeks of transversal aortic constriction. Enzyme levels significantly decrease in microRNA-146a wild-type mice on angiotensin-II administration) [Heggermont 2017]
Localisation in Mus musculus: mitochondrion [Yang 2009]
Source tissue in Mus musculus: heart [Heggermont 2017]
Names used in Mus musculus: dihydrolipoyl succinyl transferase [Yang 2009]; DLST [Yang 2009, Heggermont 2017]; dihydrolipolyl succinyltransferase [Heggermont 2017]; E2 subcomponent of the alpha-ketoglutarate dehydrogenase complex [Heggermont 2017]

References:
[Reed 1970] Reed, L.J.; Cox, D.J. Multienzyme complexes (1970), The Enzymes, 3rd Ed. (Boyer, P. D. , ed. ), 1, 213-240.
[Pettit 1973] Pettit, F.H.; Hamilton, L.; Munk, P.; Namihira, G.; Eley, M.H.; Willms, C.R.; Reed, L.J. alpha-Keto acid dehydrogenase complexes. XIX. Subunit structure of the Escherichia coli alpha-ketoglutarate dehydrogenase complex (1973), J. Biol. Chem., 248, 5282-5290.
[Hein 1996] Hein, S.; Steinbuechel, A. Cloning and characterization of the Alcaligenes eutrophus 2-oxoglutarate dehydrogenase complex (1996), FEMS Microbiol. Lett., 136, 231-238.
[Derosier 1971] Derosier, D.J.; Oliver, R.M.; Reed, L.J. Crystallization and preliminary structural analysis of dihydrolipoyl transsuccinylase, the core of the 2-oxoglutarate dehydrogenase complex (1971), Proc. Natl. Acad. Sci. USA, 68, 1135-1137.
[Tanaka 1974] Tanaka, N.; Koike, K.; Otsuka, K.I.; Hamada, M.; Ogasahara, K.; Koike, M. Mammalian alpha-keto acid dehydrogenase complexes. 8. Properties and subunit composition of the pig heart lipoate succinyltransferase (1974), J. Biol. Chem., 249, 191-198.
[Angelides 1979] Angelides, K.J.; Hammes, G.G. Structural and mechanistic studies of the alpha-ketoglutarate dehydrogenase multienzyme complex from Escherichia coli (1979), Biochemistry, 18, 5531-5537.
[White 1980] White, R.H.; Bleile, D.M.; Reed, L.J. Lipoic acid content of dihydrolipoyl transacylases determined by isotope dilution analysis (1980), Biochem. Biophys. Res. Commun., 94, 78-84.
[Robien 1992] Robien, M.A.; Clore, G.M.; Omichinski, J.G.; Perham, R.N.; Appella, E.; Sakaguchi, K.; Gronenborn, A.M. Three-dimensional solution structure of the E3-binding domain of the dihydrolipoamide succinyltransferase core from the 2-oxoglutarate dehydrogenase multienzyme complex of Escherichia coli (1992), Biochemistry, 31, 3463-3471.
[Nakano 1994] Nakano, K.; Takase, C.; Sakamoto, T.; Nakagawa, S.; Inazawa, J.; Ohta, S.; Matuda, S. Isolation, characterization and structural organization of the gene and pseudogene for the dihydrolipoamide succinyltransferase component of the human 2-oxoglutarate dehydrogenase complex (1994), Eur. J. Biochem., 224, 179-189.
[Matuda 1997] Matuda, S.; Kodama, J.; Goshi, N.; Takase, C.; Nakano, K.; Nakagawa, S.; Ohta, S. A polypeptide derived from mitochondrial dihydrolipoamide succinyltransferase is located on the plasma membrane in skeletal muscle (1997), Biochem. Biophys. Res. Commun., 241, 151-156.
[Koike 1998] Koike, K.; Ishibashi, H.; Koike, M. Immunoreactivity of porcine heart dihydrolipoamide acetyl- and succinyl-transferases (PDC-E2, OGDC-E2) with primary biliary cirrhosis sera: characterization of the autoantigenic region and effects of enzymic delipoylation and relipoylation (1998), Hepatology, 27, 1467-1474.
[Nguyen 1999] Nguyen, S.V.; To, H.; Yamaguchi, T.; Fukushi, H.; Hirai, K. Characterization of the Coxiella burnetii sucB gene encoding an immunogenic dihydrolipoamide succinyltransferase (1999), Microbiol. Immunol., 43, 743-749.
[Knapp 2000] Knapp, J.E.; Carroll, D.; Lawson, J.E.; Ernst, S.R.; Reed, L.J.; Hackert, M.L. Expression, purification, and structural analysis of the trimeric form of the catalytic domain of the Escherichia coli dihydrolipoamide succinyltransferase (2000), Protein Sci., 9, 37-48.
[Koike 2000] Koike, K.; Suematsu, T.; Ehara, M. Cloning, overexpression and mutagenesis of cDNA encoding dihydrolipoamide succinyltransferase component of the porcine 2-oxoglutarate dehydrogenase complex (2000), Eur. J. Biochem., 267, 3005-3016.
[Zygmunt 2001] Zygmunt, M.S.; Diaz, M.A.; Teixeira-Gomes, A.P.; Cloeckaert, A. Cloning, nucleotide sequence, and expression of the Brucella melitensis sucB gene coding for an immunogenic dihydrolipoamide succinyltransferase homologous protein (2001), Infect. Immun., 69, 6537-6540.
[Kanamori 2003] Kanamori, T.; Nishimaki, K.; Asoh, S.; Ishibashi, Y.; Takata, I.; Kuwabara, T.; Taira, K.; Yamaguchi, H.; Sugihara, S.; Yamazaki, T.; Ihara, Y.; Nakano, K.; Matuda, S.; Ohta, S. Truncated product of the bifunctional DLST gene involved in biogenesis of the respiratory chain (2003), EMBO J., 22, 2913-2923.
[MacDonald 2004] MacDonald, M.J.; Husain, R.D.; Hoffmann-Benning, S.; Baker, T.R. Immunochemical identification of coenzyme Q0-dihydrolipoamide adducts in the E2 components of the alpha-ketoglutarate and pyruvate dehydrogenase complexes partially explains the cellular toxicity of coenzyme Q0 (2004), J. Biol. Chem., 279, 27278-27285.
[Ohta 2006] Ohta, S.; Ohsawa, I. Dysfunction of mitochondria and oxidative stress in the pathogenesis of Alzheimers disease: on defects in the cytochrome c oxidase complex and aldehyde detoxification (2006), J. Alzheimers Dis., 9, 155-166.
[Dumont 2009] Dumont, M.; Ho, D.J.; Calingasan, N.Y.; Xu, H.; Gibson, G.; Beal, M.F. Mitochondrial dihydrolipoyl succinyltransferase deficiency accelerates amyloid pathology and memory deficit in a transgenic mouse model of amyloid deposition (2009), Free Radic. Biol. Med., 47, 1019-1027.
[Yang 2009] Yang, L.; Shi, Q.; Ho, D.J.; Starkov, A.A.; Wille, E.J.; Xu, H.; Chen, H.L.; Zhang, S.; Stack, C.M.; Calingasan, N.Y.; Gibson, G.E.; Beal, M.F. Mice deficient in dihydrolipoyl succinyl transferase show increased vulnerability to mitochondrial toxins (2009), Neurobiol. Dis., 36, 320-330.
[Guo 2016a] Guo, H.; Madzak, C.; Du, G.; Zhou, J. Mutagenesis of conserved active site residues of dihydrolipoamide succinyltransferase enhances the accumulation of alpha-ketoglutarate in Yarrowia lipolytica (2016), Appl. Microbiol. Biotechnol., 100, 649-659.
[Andi 2019] Andi, B.; Soares, A.S.; Shi, W.; Fuchs, M.R.; McSweeney, S.; Liu, Q. Structure of the dihydrolipoamide succinyltransferase catalytic domain from Escherichia coli in a novel crystal form a tale of a common protein crystallization contaminant (2019), Acta Crystallogr. Sect. F, 75, 616-624 .
[Guo 2016b] Guo, H.; Madzak, C.; Du, G.; Zhou, J. Mutagenesis of conserved active site residues of dihydrolipoamide succinyltransferase enhances the accumulation of alpha-ketoglutarate in Yarrowia lipolytica (2016), Appl. Microbiol. Biotechnol., 100, 649-659 .
[Heggermont 2017] Heggermont, W.A.; Papageorgiou, A.P.; Quaegebeur, A.; Deckx, S.; Carai, P.; Verhesen, W.; Eelen, G.; Schoors, S.; van Leeuwen, R.; Alekseev, S.; Elzenaar, I.; Vinckier, S.; Pokreisz, P.; Walravens, A.S.; Gijsbers, R.; Van Den Haute, C.; Nickel, A.; Schroen, B.; van Bilsen, M.; Janssens, S.; Maack, C.; Pinto, Y.; Carmeliet, P.; Heymans, S. Inhibition of microRNA-146a and overexpression of its target dihydrolipoyl succinyltransferase protect against pressure overload-induced cardiac hypertrophy and dysfunction (2017), Circulation, 136, 747-761 .
[Chakraborty 2018] Chakraborty, J.; Nemeria, N.S.; Farinas, E.; Jordan, F. Catalysis of transthiolacylation in the active centers of dihydrolipoamide acyltransacetylase components of 2-oxo acid dehydrogenase complexes (2018), FEBS Open Bio, 8, 880-896 .
[Chen 2019] Chen, B.; Long, Q.; Zhao, Y.; Wu, Y.; Ge, S.; Wang, P.; Yang, C.G.; Chi, Y.; Song, B.; Yang, S. Sulfone-based probes unraveled dihydrolipoamide S-succinyltransferase as an unprecedented target in phytopathogens (2019), J. Agric. Food Chem., 67, 6962-6969 .